Reaction: gamma-carotene (MNXM1048) = (2'S)-Deoxymyxol 2'-alpha-L-fucoside (MNXM6504)
Not balanced or not checked.
Compounds:
- gamma-carotene (MNXM1048; chebi:27740), C40H56, charge 0, SMILES CC(C)=CCC/C(C)=C/C=C/C(C)=C/C=C/C(C)=C/C=C/C=C(C)/C=C/C=C(C)/C=C/C1=C(C)CCCC1(C)C
- (2'S)-Deoxymyxol 2'-alpha-L-fucoside (MNXM6504; chebi:80193), C46H66O6, charge 0, SMILES CC1=C(/C=C/C(C)=C/C=C/C(C)=C/C=C/C=C(C)/C=C/C=C(C)/C=C/C=C(C)/C=C/[C@H](O[C@@H]2O[C@@H](C)[C@@H](O)[C@@H](O)[C@@H]2O)C(C)(C)O)C(C)(C)CCC1

The same reaction in each source database:
- KEGG: gamma-Carotene <=> (2'S)-Deoxymyxol 2'-alpha-L-fucoside
- ModelSEED: gamma-Carotene = (2'S)-Deoxymyxol 2'-alpha-L-fucoside

Names: R07555

Source identifiers: KEGG R07555, ModelSEED rxn07386
MetaNetX MNXR111176
